Curated chemical-gene interactions, Comparative Toxicogenomics Database
Organism: Homo sapiens

The compound results in decreased phosphorylation of protein:
- AKT1, MAPK1, MAPK3 (PMID 39284504)

The compound results in decreased expression of protein:
- SQSTM1 (PMID 39284504)

Effects on cell and tissue processes:
- the compound results in increased autophagy, in Neuroglia, Cell Line, Tumor (PMID 39284504)
- bafilomycin A inhibits the reaction [[the compound results in increased cellular response to blue light] which results in increased cell death], in Neuroglia, Cell Line, Tumor (PMID 39284504)
- [the compound results in increased cellular response to blue light] which results in increased cell death, in Neuroglia, Cell Line, Tumor (PMID 39284504)
- the compound results in decreased cellular metabolic process, in K562 Cells (PMID 39284504)
- the compound results in decreased cellular metabolic process, in Bile Ducts, Cell Line, Tumor (PMID 39284504)
- the compound results in increased cellular response to blue light, in Neuroglia, Cell Line, Tumor (PMID 39284504)
- the compound affects ceramide metabolic process, in Neuroglia, Cell Line, Tumor (PMID 39284504)
- the compound affects diacylglycerol metabolic process, in Neuroglia, Cell Line, Tumor (PMID 39284504)
- [bafilomycin A affects extracellular transport] which results in increased export of the compound, in Neuroglia, Cell Line, Tumor, Intracellular Space (PMID 39284504)
- the compound affects phospholipid metabolic process, in Neuroglia, Cell Line, Tumor (PMID 39284504)
- the compound affects sphingolipid metabolic process, in Neuroglia, Cell Line, Tumor (PMID 39284504)
- the compound results in increased vacuole organization, in Neuroglia, Cell Line, Tumor (PMID 39284504)
- the compound results in increased vacuole organization, in Lung, Cell Line, Tumor (PMID 39284504)

Compound: nintedanib (MeSH C530716)
